Pde7a (MGI:MGI:1202402)
GO-CAM causal activity model. Organism: Mus musculus.

Annotated activities:
- Pde7a has 3',5'-cyclic-AMP phosphodiesterase activity [PMID 8943082]